# 4,21-Dehydrocorynantheine aldehyde <=> 4,21-Dehydrogeissoschizine
KEGG reaction R05824

## Equation
4,21-Dehydrocorynantheine aldehyde <=> 4,21-Dehydrogeissoschizine

## Compounds
- 4,21-Dehydrogeissoschizine (C03677, C21H23N2O3)
- 4,21-Dehydrocorynantheine aldehyde (C11679, C21H23N2O3)

## Substrate-product pairs
- 4,21-Dehydrogeissoschizine / 4,21-Dehydrocorynantheine aldehyde (RC01605)

## Pathways
- Indole alkaloid biosynthesis (map00901)
- Metabolic pathways (map01100)
- Biosynthesis of secondary metabolites (map01110)

## Modules
- Geissoschizine biosynthesis, tryptophan => geissoschizine (M00981)

## Comment
- spontaneous(following EC3.2.1.105 or R03820+R05844+R05845 reaction)

## References
- Stoeckigt J et al. Steric course of hydrogen transfer during enzymatic formation of 3alpha-heteroyohimbine alkaloids Biochemistry 22:3448-3452 (1983) doi:10.1021/bi00283a022
